RHEA:15477: scymnol sulfotransferase

Enzyme classification: EC 2.8.2.32, scymnol sulfotransferase
Equation: 5beta-scymnol + 3'-phosphoadenylyl sulfate = 5beta-scymnol sulfate + adenosine 3',5'-bisphosphate + H(+)
Left side:
- 5beta-scymnol [5β-scymnol]: CHEBI:50106; formula C27H48O6, charge 0; SMILES C[C@H](CC[C@@H](O)C(CO)CO)[C@H]1CC[C@H]2[C@@H]3[C@H](O)C[C@@H]4C[C@H](O)CC[C@]4(C)[C@H]3C[C@H](O)[C@]12C
- 3'-phosphoadenylyl sulfate [3'-phosphonato-5'-adenylyl sulfate(4−)]: CHEBI:58339; formula C10H11N5O13P2S, charge -4; SMILES Nc1ncnc2c1ncn2[C@@H]1O[C@H](COP(=O)([O-])OS(=O)(=O)[O-])[C@@H](OP(=O)([O-])[O-])[C@H]1O
Right side:
- 5beta-scymnol sulfate [5β-scymnol sulfate(1−)]: CHEBI:58808; formula C27H47O9S, charge -1; SMILES C[C@H](CC[C@@H](O)C(CO)COS(=O)(=O)[O-])[C@H]1CC[C@H]2[C@H]3C(C[C@H](O)[C@]12C)[C@@]1(C)CC[C@@H](O)C[C@H]1C[C@H]3O
- adenosine 3',5'-bisphosphate [adenosine 3',5'-bismonophosphate(4−)]: CHEBI:58343; formula C10H11N5O10P2, charge -4; SMILES Nc1ncnc2c1ncn2[C@@H]1O[C@H](COP(=O)([O-])[O-])[C@@H](OP(=O)([O-])[O-])[C@H]1O
- H(+) [hydron]: CHEBI:15378; formula H, charge 1; SMILES [H+]
Reaction SMILES (left to right): [H][C@@]12C[C@H](O)CC[C@]1(C)[C@@]1([H])C[C@H](O)[C@@]3(C)[C@@]([H])(CC[C@]3([H])[C@H](C)CC[C@@H](O)C(CO)CO)[C@]1([H])[C@H](O)C2.NC1=NC=NC2=C1N=CN2[C@@H]1O[C@H](COP(=O)([O-])OS(=O)(=O)[O-])[C@@H](OP(=O)([O-])[O-])[C@H]1O>>[H][C@@]12C[C@H](O)CC[C@]1(C)C1C[C@H](O)[C@@]3(C)[C@@]([H])(CC[C@]3([H])[C@H](C)CC[C@@H](O)C(CO)COS(=O)(=O)[O-])[C@]1([H])[C@H](O)C2.NC1=NC=NC2=C1N=CN2[C@@H]1O[C@H](COP(=O)([O-])[O-])[C@@H](OP(=O)([O-])[O-])[C@H]1O.[H+]
Status: approved, chemically balanced.
Gene Ontology function: GO:0033874 scymnol sulfotransferase activity
Cross-references: MetaCyc 2.8.2.32-RXN; KEGG R07798

Literature: PMID:7749614
